Organism: Homo sapiens

Subunits:
COMM domain-containing protein 1 (COMMD1, UniProt Q8N668). Inhibits TNF-induced NFKB1 activation. May function to facilitate biliary copper excretion within hepatocytes
NF-kappa-B inhibitor alpha (NFKBIA, UniProt P25963)
Transcription factor p65 (RELA, UniProt Q04206). NF-kappa-B is a pleiotropic transcription factor present in almost all cell types and is the endpoint of a series of signal transduction events that are initiated by a vast array of stimuli related to many biological processes such as inflammation, immunity, differentiation, cell growth, tumorigenesis and apoptosis. NF-kappa-B is a homo- or heterodimeric complex formed by the Rel-like domain-containing proteins RELA/p65, RELB, NFKB1/p105, NFKB1/p50, REL and NFKB2/p52 and the heterodimeric p65-p50 complex appears to be most abundant one. The dimers bind at kappa-B sites in the DNA of their target genes and the individual dimers have distinct preferences for different kappa-B sites that they can bind with distinguishable affinity and specificity. Different dimer combinations act as transcriptional activators or repressors, respectively. NF-kappa-B is controlled by various mechanisms of post-translational modification and subcellular compartmentalization as well as by interactions with other cofactors or corepressors. NF-kappa-B complexes are held in the cytoplasm in an inactive state complexed with members of the NF-kappa-B inhibitor (I-kappa-B) family. In a conventional activation pathway, I-kappa-B is phosphorylated by I-kappa-B kinases (IKKs) in response to different activators, subsequently degraded thus liberating the active NF-kappa-B complex which translocates to the nucleus. NF-kappa-B heterodimeric p65-p50 and p65-c-Rel complexes are transcriptional activators. The NF-kappa-B p65-p65 complex appears to be involved in invasin-mediated activation of IL-8 expression. The inhibitory effect of I-kappa-B upon NF-kappa-B the cytoplasm is exerted primarily through the interaction with p65. p65 shows a weak DNA-binding site which could contribute directly to DNA binding in the NF-kappa-B complex. Associates with chromatin at the NF-kappa-B promoter region via association with DDX1. Essential for cytokine gene expression in T-cells (PubMed:15790681).

Enzyme or complex: MURR1-NF(kappa)Bp65-IKBA complex